glycolysis (BRENDA pathway; reactions matched in BKMS-react)

1. 2-phospho-D-glycerate = 3-phospho-D-glycerate
   enzyme: phosphoglycerate mutase (2,3-diphosphoglycerate-dependent) (EC 5.4.2.11) [Homo sapiens PGAM1, PGAM2, PGAM4, BPGM; Mus musculus Pgam1, Pgam2, Bpgm; Saccharomyces cerevisiae S288C GPM1, GPM2, GPM3; Escherichia coli K-12 gpmA; Arabidopsis thaliana gpmA1, gpmA2]; phosphoglycerate mutase (2,3-diphosphoglycerate-independent) (EC 5.4.2.12) [Escherichia coli K-12 gpmI; Arabidopsis thaliana PGM1, PGM2; Bacillus subtilis subsp. subtilis str. 168 gpmI]
   note: natural substrates
   ids: KEGG R01518; MetaCyc 3PGAREARR-RXN,RXN-15513; SABIO-RK 7641; BRENDA BR17
2. 2-phospho-D-glycerate = phosphoenolpyruvate + H2O
   enzyme: phosphopyruvate hydratase (EC 4.2.1.11) [Homo sapiens ENO4, ENO1, ENO3, ENO2; Mus musculus Eno4, Eno1, Eno3, Eno2; Saccharomyces cerevisiae S288C ENO1, ENO2, ERR1, ERR2, ERR3; Escherichia coli K-12 eno; Arabidopsis thaliana ENO1, ENO2, ENO3; Bacillus subtilis subsp. subtilis str. 168 eno]
   note: natural substrates
   ids: KEGG R00658; MetaCyc 2PGADEHYDRAT-RXN; SABIO-RK 8; BRENDA BR3384
3. alpha-D-glucose 6-phosphate = beta-D-fructofuranose 6-phosphate
   enzyme: glucose-6-phosphate isomerase (EC 5.3.1.9) [Homo sapiens GPI; Mus musculus Gpi; Saccharomyces cerevisiae S288C PGI1; Escherichia coli K-12 pgi; Arabidopsis thaliana PGI1, PGIC; Bacillus subtilis subsp. subtilis str. 168 pgi]
   note: reversible; natural substrates
   ids: KEGG R02740; MetaCyc PGLUCISOM-RXN; BRENDA BR240
4. ADP + D-Glucose <=> AMP + D-Glucose 6-phosphate
   enzyme: glucose-6-phosphatase (EC 3.1.3.9) [Homo sapiens G6PC1, G6PC2, G6PC3; Mus musculus G6pc1, G6pc2, G6pc3]; ADP-specific glucose/glucosamine kinase (EC 2.7.1.147) [Homo sapiens ADPGK; Mus musculus Adpgk]
   note: natural substrates
   ids: KEGG R05804; MetaCyc RXN-17001; SABIO-RK 5395,9512; BRENDA BR37041
5. ATP + alpha-D-glucose = ADP + D-glucose 6-phosphate
   enzyme: glucokinase (EC 2.7.1.2) [Saccharomyces cerevisiae S288C EMI2, GLK1; Escherichia coli K-12 glk; Bacillus subtilis subsp. subtilis str. 168 glcK]; fructokinase (EC 2.7.1.4) [Escherichia coli K-12 mak; Arabidopsis thaliana At2g31390, At1g06030, At1g06020, At3g59480, At4g10260, At1g66430, At5g51830, At1g50390; Bacillus subtilis subsp. subtilis str. 168 gmuE]; allose kinase (EC 2.7.1.55) [Escherichia coli K-12 alsK]; N-acetylglucosamine kinase (EC 2.7.1.59) [Homo sapiens NAGK; Mus musculus Nagk; Saccharomyces cerevisiae S288C NGK1; Escherichia coli K-12 nagK]; N-acylmannosamine kinase (EC 2.7.1.60) [Homo sapiens GNE, NAGK; Mus musculus Gne, Nagk; Escherichia coli K-12 nanK]; glucose-6-phosphatase (EC 3.1.3.9) [Homo sapiens G6PC1, G6PC2, G6PC3; Mus musculus G6pc1, G6pc2, G6pc3]; hexokinase (EC 2.7.1.1) [Homo sapiens HKDC1, HK1, HK2, HK3, GCK; Mus musculus Hkdc1, Hk1, Hk2, Hk3, Gck; Saccharomyces cerevisiae S288C HXK1, HXK2; Arabidopsis thaliana HXK1, HXK2, HXK3, At3g20040, At1g47840, At4g37840]
   note: natural substrates
   ids: KEGG R00299; MetaCyc GLUCOKIN-RXN; SABIO-RK 6915,793,9175; BRENDA BR47759,BS452237
6. ATP + pyruvate = ADP + phosphoenolpyruvate
   enzyme: pyruvate kinase (EC 2.7.1.40) [Homo sapiens PKM, PKLR; Mus musculus Pkm, Pklr; Saccharomyces cerevisiae S288C CDC19, PYK2; Escherichia coli K-12 pykF, pykA; Arabidopsis thaliana At4g26390, PKP1, PKP2, PKP3, PKP4; Bacillus subtilis subsp. subtilis str. 168 pyk]
   note: natural substrates
   ids: KEGG R00200; MetaCyc PEPDEPHOS-RXN; SABIO-RK 9; BRENDA BR47778
7. D-glyceraldehyde-3-phosphate + H2O + oxidized ferredoxin = 3-phospho-D-glycerate + 2 H+ + reduced ferredoxin
   enzyme: aldehyde ferredoxin oxidoreductase (EC 1.2.7.5); glyceraldehyde-3-phosphate dehydrogenase (ferredoxin) (EC 1.2.7.6)
   note: natural substrates
   ids: KEGG R07159; MetaCyc 1.2.7.6-RXN; SABIO-RK 8631; BRENDA BR48033,BS461077
8. ATP + 3-phospho-D-glycerate = ADP + 3-phospho-D-glyceroyl phosphate
   enzyme: phosphoglycerate kinase (GTP) (EC 2.7.2.10); phosphoglycerate kinase (EC 2.7.2.3) [Homo sapiens PGK1, PGK2; Mus musculus Pgk1, Pgk2; Saccharomyces cerevisiae S288C PGK1; Escherichia coli K-12 pgk; Arabidopsis thaliana PGK1, At1g56190, PGK3; Bacillus subtilis subsp. subtilis str. 168 pgk]
   note: natural substrates
   ids: KEGG R01512; MetaCyc PHOSGLYPHOS-RXN; SABIO-RK 6,7644; BRENDA BR47826,BS422744
9. ATP + beta-D-fructofuranose 6-phosphate = ADP + beta-D-fructofuranose 1,6-bisphosphate
   enzyme: 6-phosphofructo-2-kinase (EC 2.7.1.105) [Homo sapiens PFKFB1, PFKFB2, PFKFB3, PFKFB4; Mus musculus Pfkfb1, Pfkfb2, Pfkfb4; Saccharomyces cerevisiae S288C PFK26, PFK27, YLR345W; Arabidopsis thaliana FKFBP]; 6-phosphofructokinase (EC 2.7.1.11) [Homo sapiens PFKL, PFKM, PFKP; Mus musculus Pfkl, Pfkm, Pfkp; Saccharomyces cerevisiae S288C PFK1, PFK2; Escherichia coli K-12 pfkA, pfkB; Arabidopsis thaliana PFK1, PFK2, PFK3, PFK4, PFK5, PFK6, PFK7; Bacillus subtilis subsp. subtilis str. 168 pfkA]; tagatose-6-phosphate kinase (EC 2.7.1.144); ADP-specific phosphofructokinase (EC 2.7.1.146)
   note: natural substrates
   ids: KEGG R00756,R04779; MetaCyc 6PFRUCTPHOS-RXN; SABIO-RK 1113,12923,2; BRENDA BR47724,BS357047
10. D-glyceraldehyde 3-phosphate + phosphate + NAD+ = 3-phospho-D-glyceroyl phosphate + NADH + H+
   enzyme: glyceraldehyde-3-phosphate dehydrogenase (phosphorylating) (EC 1.2.1.12) [Homo sapiens GAPDHS, GAPDH; Mus musculus Gapdhs, Gapdh; Saccharomyces cerevisiae S288C TDH1, TDH2, TDH3; Escherichia coli K-12 gapA; Arabidopsis thaliana GAPC1, GAPC2, GAPCP1, GAPCP2; Bacillus subtilis subsp. subtilis str. 168 gapA]; glyceraldehyde-3-phosphate dehydrogenase (NADP+) (phosphorylating) (EC 1.2.1.13) [Arabidopsis thaliana GAPA1, GAPA2, GAPB]; glyceraldehyde-3-phosphate dehydrogenase (NAD(P)+) (phosphorylating) (EC 1.2.1.59) [Bacillus subtilis subsp. subtilis str. 168 gapB]; glyceraldehyde-3-phosphate dehydrogenase (NADP+) (EC 1.2.1.9) [Arabidopsis thaliana ALDH11A3]
   note: NADP+ (ec 1.2.1.59, see R01063); natural substrates
   ids: KEGG R01061; MetaCyc GAPDHSYNEC-RXN_WOP,GAPOXNPHOSPHN-RXN; SABIO-RK 5,7844; BRENDA BR1125_WOP,BS424785
11. D-fructose 1,6-bisphosphate + H2O = D-fructose 6-phosphate + phosphate
   enzyme: fructose-bisphosphatase (EC 3.1.3.11) [Homo sapiens FBP1, FBP2; Mus musculus Fbp1, Fbp2; Saccharomyces cerevisiae S288C FBP1; Escherichia coli K-12 fbp, yggF, glpX; Arabidopsis thaliana CFBP1, CYFBP; Bacillus subtilis subsp. subtilis str. 168 fbp, glpX]; N-acylneuraminate-9-phosphatase (EC 3.1.3.29) [Homo sapiens NANP; Mus musculus Nanp]; sedoheptulose-bisphosphatase (EC 3.1.3.37) [Saccharomyces cerevisiae S288C SHB17; Arabidopsis thaliana At3g55800]; 3'(2'),5'-bisphosphate nucleotidase (EC 3.1.3.7) [Homo sapiens BPNT1, BPNT2; Mus musculus Bpnt1, Bpnt2; Saccharomyces cerevisiae S288C MET22; Escherichia coli K-12 cysQ; Arabidopsis thaliana SAL1, SAL2, SAL3, SAL4, AHL, At4g05090; Bacillus subtilis subsp. subtilis str. 168 nrnA]
   note: natural substrates
   ids: KEGG R00762,R04780; MetaCyc F16BDEPHOS-RXN; SABIO-RK 10378,1117; BRENDA BR19198
12. D-Glyceraldehyde 3-phosphate = glycerone phosphate
   enzyme: triose-phosphate isomerase (EC 5.3.1.1) [Homo sapiens TPI1; Mus musculus Tpi1; Saccharomyces cerevisiae S288C TPI1; Escherichia coli K-12 tpiA; Arabidopsis thaliana TIM, CTIMC; Bacillus subtilis subsp. subtilis str. 168 tpiA]
   note: natural substrates
   ids: KEGG R01015; MetaCyc TRIOSEPISOMERIZATION-RXN; SABIO-RK 4; BRENDA BR219
13. D-glyceraldehyde 3-phosphate + NADP+ + H2O = 3-phospho-D-glycerate + NADPH + H+
   enzyme: D-glyceraldehyde dehydrogenase (NADP+) (EC 1.2.1.89); glyceraldehyde-3-phosphate dehydrogenase (NADP+) (EC 1.2.1.9) [Arabidopsis thaliana ALDH11A3]; glyceraldehyde-3-phosphate dehydrogenase [NAD(P)+] (EC 1.2.1.90)
   note: natural substrates
   ids: KEGG R01058; MetaCyc 1.2.1.9-RXN,RXN-15754; SABIO-RK 10272,1334,9114; BRENDA BR29425,BS397079,BS451464
14. D-fructose 1,6-bisphosphate = glycerone phosphate + D-glyceraldehyde 3-phosphate
   enzyme: fructose-bisphosphate aldolase (EC 4.1.2.13) [Homo sapiens ALDOA, ALDOB, ALDOC; Mus musculus Aldoa, Aldob, Aldoc; Saccharomyces cerevisiae S288C FBA1; Escherichia coli K-12 fbaB, fbaA; Arabidopsis thaliana FBA4, FBA5, FBA6, FBA7, FBA8, FBA1, FBA2, FBA3; Bacillus subtilis subsp. subtilis str. 168 fbaA]; tagatose-bisphosphate aldolase (EC 4.1.2.40) [Escherichia coli K-12 gatY, kbaY]
   note: natural substrates
   ids: KEGG R01068,R01070; MetaCyc F16ALDOLASE-RXN; SABIO-RK 1338,3; BRENDA BR344,BS398846
15. ADP + D-fructose 6-phosphate = AMP + D-fructose 1,6-bisphosphate
   enzyme: 6-phosphofructokinase (EC 2.7.1.11) [Homo sapiens PFKL, PFKM, PFKP; Mus musculus Pfkl, Pfkm, Pfkp; Saccharomyces cerevisiae S288C PFK1, PFK2; Escherichia coli K-12 pfkA, pfkB; Arabidopsis thaliana PFK1, PFK2, PFK3, PFK4, PFK5, PFK6, PFK7; Bacillus subtilis subsp. subtilis str. 168 pfkA]; ADP-specific phosphofructokinase (EC 2.7.1.146)
   note: natural substrates
   ids: KEGG R05805,R09084; MetaCyc R302-RXN; BRENDA BR37044
16. diphosphate + D-fructose 6-phosphate = phosphate + D-fructose 1,6-bisphosphate
   enzyme: diphosphate-fructose-6-phosphate 1-phosphotransferase (EC 2.7.1.90) [Arabidopsis thaliana PFP-BETA1, PFP-BETA2]
   note: natural substrates
   ids: KEGG R00764,R02073; MetaCyc 2.7.1.90-RXN; SABIO-RK 1119,14403,32; BRENDA BR47815
17. D-glyceraldehyde 3-phosphate + NAD+ + H2O = 3-phospho-D-glycerate + NADH + 2 H+
   enzyme: glyceraldehyde-3-phosphate dehydrogenase (phosphorylating) (EC 1.2.1.12) [Homo sapiens GAPDHS, GAPDH; Mus musculus Gapdhs, Gapdh; Saccharomyces cerevisiae S288C TDH1, TDH2, TDH3; Escherichia coli K-12 gapA; Arabidopsis thaliana GAPC1, GAPC2, GAPCP1, GAPCP2; Bacillus subtilis subsp. subtilis str. 168 gapA]; aldehyde dehydrogenase (NAD+) (EC 1.2.1.3) [Homo sapiens ALDH1A1, ALDH1B1, ALDH3A2, ALDH3B2, ALDH7A1, ALDH9A1, ALDH2; Mus musculus Aldh1a1, Aldh1a7, Aldh1b1, Aldh3a2, Aldh3b2, Aldh3b3, Aldh7a1, Aldh9a1, Aldh2; Saccharomyces cerevisiae S288C ALD2, ALD3, HFD1; Arabidopsis thaliana ALDH22A1, ALDH2B4, ALDH2B7, ALDH2C4, ALDH3F1, ALDH3H1, ALDH3I1, ALDH7B4; Bacillus subtilis subsp. subtilis str. 168 ywdH, aldX, dhaS, aldY]; aldehyde dehydrogenase [NAD(P)+] (EC 1.2.1.5) [Homo sapiens ALDH3A1, ALDH3B1; Mus musculus Aldh3a1, Aldh3b1; Saccharomyces cerevisiae S288C ALD4]; L-glutamate gamma-semialdehyde dehydrogenase (EC 1.2.1.88) [Homo sapiens ALDH4A1; Mus musculus Aldh4a1; Saccharomyces cerevisiae S288C PUT2; Escherichia coli K-12 putA; Arabidopsis thaliana ALDH12A1; Bacillus subtilis subsp. subtilis str. 168 putC, rocA]; glyceraldehyde-3-phosphate dehydrogenase (NADP+) (EC 1.2.1.9) [Arabidopsis thaliana ALDH11A3]; glyceraldehyde-3-phosphate dehydrogenase [NAD(P)+] (EC 1.2.1.90)
   note: natural substrates
   ids: MetaCyc RXN-15754_WOP,RXN-3443; SABIO-RK 12200,13347; BRENDA BR51101_WOP,BS231511
Gene names in square brackets are Swiss-Prot proteins with that EC number.